MNXR168980: reaction in the MetaNetX namespace

Reaction: [DsrC protein]-S-sulfanyl-L-cysteine/L-cysteine + 3 A + 3 H2O = [DsrC protein]-S-sulfo-L-cysteine/L-cysteine + 3 AH2
Not balanced or not checked.
Compounds:
- [DsrC protein]-S-sulfanyl-L-cysteine/L-cysteine (MNXM1090354; rheaG:11724)
- A (MNXM35; chebi:13193), H4*, charge 0, SMILES [H][*]([H])([H])[H]
- H2O (WATER; mnx:WATER), H2O, charge 0, SMILES [H]O[H]
- [DsrC protein]-S-sulfo-L-cysteine/L-cysteine (MNXM1090355; rheaG:11725)
- AH2 (MNXM1105763; chebi:17499), H4*, charge 0, SMILES [H][*]([H])([H])[H]

The same reaction in each source database:
- Rhea 47024: [DsrC protein]-S-sulfanyl-L-cysteine/L-cysteine + 3 A + 3 H2O = [DsrC protein]-S-sulfo-L-cysteine/L-cysteine + 3 AH2 + H(+)
